Regulated entity: PRKN
Type: protein
Organism: Homo sapiens
Identifier: O60260
Protein name: E3 ubiquitin-protein ligase parkin

Curated causal relations that act on it:
1. STUB1 (E3 ubiquitin-protein ligase CHIP) up-regulates the activity of PRKN by binding.
  Evidence (PMID 12150907; in vitro): In this study, we found that CHIP promotes Parkin-mediated Pael-R ubiquitination and subsequent degradation. In vitro ubiquitination assays suggested that only a combination of both Parkin and its cofactor CHIP function as a ubiquitin ligase, which is able to sufficiently ubiquitinate Pael-R in vivo (Figure 6).
2. UBA52 (Ubiquitin-ribosomal protein eL40 fusion protein) up-regulates the activity of PRKN by binding; regulator modified by phosphorylation: ser65.
  Evidence (PMID 24784582; Mus musculus, MEF cell): The phosphorylation-dependent interaction between ubiquitin and parkin suggests that phosphorylated ubiquitin unlocks autoinhibition of the catalytic cysteine. Our results show that PINK1-dependent phosphorylation of both parkin and ubiquitin is sufficient for full activation of parkin E3 activity. These findings demonstrate that phosphorylated ubiquitin is a parkin activator.
3. UBC (Polyubiquitin-C) up-regulates the activity of PRKN by binding.
  Evidence (PMID 26161729; Homo sapiens, neuron): Mechanism of phospho-ubiquitin-induced PARKIN activation PhosphoUb binding leads to straightening of a helix in the RING1 domain, and the resulting conformational changes release the Ubl domain from the PARKIN core; this activates PARKIN Our results show that PINK1-dependent phosphorylation of both parkin and ubiquitin is sufficient for full activation of parkin E3 activity. These findings demonstrate that phosphorylated ubiquitin is a parkin activator.
4. Ubiquitin (protein family: UBB, UBC, RPS27A, UBA52) up-regulates the activity of PRKN by binding; regulator modified by phosphorylation: ser65.
  Evidence (PMID 24784582; Mus musculus, MEF cell): The phosphorylation-dependent interaction between ubiquitin and parkin suggests that phosphorylated ubiquitin unlocks autoinhibition of the catalytic cysteine. Our results show that PINK1-dependent phosphorylation of both parkin and ubiquitin is sufficient for full activation of parkin E3 activity. These findings demonstrate that phosphorylated ubiquitin is a parkin activator.
5. PINK1 (Serine/threonine-protein kinase PINK1, mitochondrial) up-regulates the activity of PRKN by phosphorylation at Ser65 (NCDLDQQsIVHIVQR).
  Evidence (PMID 22724072; Homo sapiens, HEK-293 cell): PINK1 is activated by mitochondrial membrane potential depolarization and stimulates Parkin E3 ligase activity by phosphorylating Serine 65
6. PINK1 (Serine/threonine-protein kinase PINK1, mitochondrial) up-regulates PRKN by phosphorylation at Ser65 (NCDLDQQsIVHIVQR).
  Evidence (PMID 22724072; Homo sapiens): We show that human pink1 is specifically activated by mitochondrial membrane potential (??m) depolarization, enabling it to phosphorylate parkin at ser(65). We further show that phosphorylation of parkin at ser(65) leads to marked activation of its e3 ligase activity that is prevented by mutation of ser(65) or inactivation of pink1.
7. PLK1 (Serine/threonine-protein kinase PLK1) up-regulates the activity of PRKN by phosphorylation at Ser378 (AYHEGECsAVFEASG).
  Evidence (PMID 26387737; Homo sapiens, HEK-293T cell): Parkin Is Phosphorylated by Plk1 at Ser378 and Activated during Mitosis
8. ULK1 (Serine/threonine-protein kinase ULK1) up-regulates the activity of PRKN by phosphorylation at Ser108 (SLTRVDLsSSVLPGD).
  Evidence (PMID 33827825; Homo sapiens): Furthermore, the Parkin band shift induced by catalytically active WT ULK1 was diminished by treatment of cell lysates with lambda-phosphatase, as was the mobility of ULK1 itself (XREF_FIG). Parkin is phosphorylated by ULK1 at Ser 108 in its recently described nine amino acid ACT element at this early time point
9. UBE2L3 (Ubiquitin-conjugating enzyme E2 L3) up-regulates the activity of PRKN by ubiquitination.
  Evidence (PMID 19240029; in vitro): Only UbcH5 and Related Class I E2s Support Ubiquitination of S5a—UbcH5 belongs to the Class I family of E2s which contains a catalytic core (UBC domain) without a distinct Ub binding domain (38). To test whether other Class I E2s can also support ubiquitination of S5a, we assayed the ubiquitination of S5a with UbcH7 and the E3s, Nedd4, or Parkin. With either of these E3s, UbcH7 supported ubiquitination of S5a (Fig. 8, A and B). In addition, another Class I E2, Ubc4, a close homolog of UbcH5, supported ubiquitination of S5a by the APC, a multimeric Ring finger E3 responsible for cell cycle progression through mitosis (39) (Fig. 8C). Thus, multiple Class I E2s can support ubiquitination of S5a by various types of E3s (Table 1).
10. Ub:E2 (complex: E2 conjugating enzyme, Ubiquitin) up-regulates the activity of PRKN by ubiquitination.
  Evidence (PMID 34199813; Homo sapiens): The ubiquitination process is mediated sequentially by three classes of enzymes consisting of a Ub-activating enzyme E1, a Ub-conjugating enzyme E2, and a Ub ligase E3. Ub is first activated by E1 in an adenosine 5′-triphosphate (ATP)-dependent manner t
11. BAG5 (BAG family molecular chaperone regulator 5) down-regulates the activity of PRKN by binding.
  Evidence (PMID 15603737; Homo sapiens, HEK-293 cell): Here, we show that BAG5, a BAG domain-containing family member, interacts with both Hsp70 and parkin with deleterious functional consequences. Through these interactions, BAG5 inhibits Hsp70 chaperone activity and parkin E3 ubiquitin ligase activity Immunoprecipitation (IP) of GFP-parkin resulted in the coimmunoprecipitation of both Hsp70 and BAG5 or BAG5(DARA) (Figure 4A). Furthermore, IP of GFP-parkin resulted in the coimmunoprecipitation of BAG5 or BAG5 (DARA) in the absence of overexpressed Hsp70. Taken together, these data demonstrate that BAG5 can directly inhibit parkin-mediated autoubiquitinylation independently of Hsp70.
12. ABL1 (Tyrosine-protein kinase ABL1) down-regulates PRKN by phosphorylation at Tyr143 (SPAGRSIyNSFYVYC).
  Evidence (PMID 20823226; Homo sapiens, brain): Here we show that the nonreceptor tyrosine kinase c-abl phosphorylates tyrosine 143 of parkin, inhibiting parkin's ubiquitin e3 ligase activity and protective function.
13. CDK5 (Cyclin-dependent kinase 5) down-regulates PRKN by phosphorylation at Ser131 (HTDSRKDsPPAGSPA).
  Evidence (PMID 17327227; Homo sapiens, brain): Phosphorylation by cdk5 decreased the auto-ubiquitylation of parkin both in vitro and in vivo.
14. MTOR (Serine/threonine-protein kinase mTOR) down-regulates the activity of PRKN by phosphorylation at Ser127 (AVILHTDsRKDSPPA).
  Evidence (PMID 35191952; Homo sapiens, HEK-293T cell): MTOR phosphorylates PARK2 at Ser127 Through biochemical, mutational, and genetic studies, we identified PARK2 as a mTORC1 substrate. mTORC1 phosphorylates PARK2 at Ser127, which blocks its cellular ubiquitination activity, thereby hindering its tumor suppressor effect on eIF4B's stability.
15. RNF41 (E3 ubiquitin-protein ligase NRDP1) destabilizes PRKN by polyubiquitination.
  Evidence (PMID 18541373; Homo sapiens): Here we further demonstrated that overexpression of Nrdp1 significantly reduced the endogenous Parkin level in an Nrdp1 dosage-dependent and proteasome-dependent manner. More importantly, Nrdp1 ubiquitinated Parkin and catalyzed the poly-ubiquitin chains on Parkin in vitro as well as in cells, indicating Parkin is an Nrdp1 substrate.
16. MARCHF5 (E3 ubiquitin-protein ligase MARCHF5) destabilizes PRKN by ubiquitination at Lys220 (GAHPTSDkETSVALH).
  Evidence (PMID 33565245; Homo sapiens): MITOL promotes cell survival by degrading Parkin during mitophagy. Mechanistically, MITOL mediates ubiquitination of Parkin at lysine 220 residue, which promotes its proteasomal degradation, and thereby fine-tunes mitophagy by controlling the quantity of Parkin.
17. RNF41 (E3 ubiquitin-protein ligase NRDP1) destabilizes PRKN by ubiquitination.
  Evidence (PMID 18541373; Homo sapiens): Here we further demonstrated that overexpression of Nrdp1 significantly reduced the endogenous Parkin level in an Nrdp1 dosage dependent and proteasome dependent manner. More importantly, Nrdp1 ubiquitinated Parkin and catalyzed the poly-ubiquitin chains on Parkin in vitro as well as in cells, indicating Parkin is an Nrdp1 substrate.